Caption: Schematic diagram of FBW7-mediated oncogene and signaling pathway in multiple myeloma. 1) FBW7 could target nuclear phosphorylation of p100 by GSK3β for degradation through ubiquitination, and subsequently activate the NF-κB pathway to promote MM cell proliferation. 2) miRNAs, such as miR-32, miR-27b, and miR-214, block degradation of Mcl-1, c-Myc, and c-Jun by FBW7 directly or indirectly by PTEN/AKT/GSK3 pathways to induce cell proliferation and apoptosis resistance.
Paper: Dysregulation of FBW7 in malignant lymphoproliferative disorders. Xin Wan, et al. Front Oncol. 2022;12:988138. PMC9707496, F3
Pathway figure: Dysregulation of FBW7 in malignant lymphoproliferative disorders
